Equation: (E)-4-coumaroyl-CoA + H2O = 4-hydroxybenzaldehyde + acetyl-CoA
Left side:
- (E)-4-coumaroyl-CoA [trans-4-coumaroyl-CoA(4−)]: CHEBI:85008; formula C30H38N7O18P3S, charge -4; SMILES CC(C)(COP(=O)([O-])OP(=O)([O-])OC[C@H]1O[C@@H](n2cnc3c(N)ncnc32)[C@H](O)[C@@H]1OP(=O)([O-])[O-])[C@@H](O)C(=O)NCCC(=O)NCCSC(=O)/C=C/c1ccc(O)cc1
- H2O [water]: CHEBI:15377; formula H2O, charge 0; SMILES O
Right side:
- 4-hydroxybenzaldehyde: CHEBI:17597; formula C7H6O2, charge 0; SMILES O=Cc1ccc(O)cc1
- acetyl-CoA [acetyl-CoA(4−)]: CHEBI:57288; formula C23H34N7O17P3S, charge -4; SMILES CC(=O)SCCNC(=O)CCNC(=O)[C@H](O)C(C)(C)COP(=O)([O-])OP(=O)([O-])OC[C@H]1O[C@@H](n2cnc3c(N)ncnc32)[C@H](O)[C@@H]1OP(=O)([O-])[O-]
Reaction SMILES (left to right): CC(C)(COP(=O)([O-])OP(=O)([O-])OC[C@H]1O[C@@H](N2C=NC3=C2N=CN=C3N)[C@H](O)[C@@H]1OP(=O)([O-])[O-])[C@@H](O)C(=O)NCCC(=O)NCCSC(=O)/C=C/C1=CC=C(O)C=C1.[H]O[H]>>[H]C(=O)C1=CC=C(O)C=C1.CC(=O)SCCNC(=O)CCNC(=O)[C@H](O)C(C)(C)COP(=O)([O-])OP(=O)([O-])OC[C@H]1O[C@@H](N2C=NC3=C2N=CN=C3N)[C@H](O)[C@@H]1OP(=O)([O-])[O-]
Status: approved, chemically balanced.

Enzymes curated in Swiss-Prot (1 proteins, 1 organisms):
- Pseudomonas fluorescens: (O69762; experimental; PMID:10222033)

Literature: PMID:10222033, PMID:10543794, PMID:23840666, PMID:18479250, PMID:22328668, PMID:9611814, PMID:9461612

Enzyme classification: EC 4.1.2.61, feruloyl-CoA hydratase/lyase
Gene Ontology function: GO:0050547 feruloyl-CoA hydratase/lyase activity
Cross-references: MetaCyc RXN-21006
Comment: Multi-step reaction: RHEA:40991 and RHEA:40995
Rhea entry RHEA:62416.
